MNXR193726: reaction in the MetaNetX namespace

Reaction: a reduced two electron carrier (MNXM36) + Poriferasterol (MNXM680737) = clionasterol (MNXM734380) + Acceptor (MNXM8975)
Not balanced or not checked.
Compounds:
- a reduced two electron carrier (MNXM36; metacycM:Donor-H2), H4*, charge 0, SMILES [H][*]([H])([H])[H]
- Poriferasterol (MNXM680737; chebi:8334), C29H48O, charge 0, SMILES CC[C@@H](/C=C/[C@@H](C)[C@H]1CC[C@H]2[C@@H]3CC=C4C[C@@H](O)CC[C@]4(C)[C@H]3CC[C@]12C)C(C)C
- clionasterol (MNXM734380; chebi:132823), C29H50O, charge 0, SMILES CC[C@@H](CC[C@@H](C)[C@H]1CC[C@H]2[C@@H]3CC=C4C[C@@H](O)CC[C@]4(C)[C@H]3CC[C@]12C)C(C)C
- Acceptor (MNXM8975; keggC:C00028)

The same reaction in each source database:
- MetaCyc RXN-22197: poriferasterol + a reduced two electron carrier <= clionasterol + an oxidized electron carrier
